RHEA:29899: ABC-type D-xylose transporter

Enzyme classification: EC 7.5.2.10, ABC-type D-xylose transporter; EC 7.5.2.13, ABC-type D-xylose/L-arabinose transporter
Equation: D-xylose(out) + ATP + H2O = D-xylose(in) + ADP + phosphate + H(+)
Left side:
- D-xylose [D-xylopyranose] (outside): CHEBI:53455; formula C5H10O5, charge 0; SMILES OC1OC[C@@H](O)[C@H](O)[C@H]1O
- ATP [ATP(4−)]: CHEBI:30616; formula C10H12N5O13P3, charge -4; SMILES Nc1ncnc2c1ncn2[C@@H]1O[C@H](COP(=O)([O-])OP(=O)([O-])OP(=O)([O-])[O-])[C@@H](O)[C@H]1O
- H2O [water]: CHEBI:15377; formula H2O, charge 0; SMILES O
Right side:
- D-xylose [D-xylopyranose] (inside): CHEBI:53455; formula C5H10O5, charge 0; SMILES OC1OC[C@@H](O)[C@H](O)[C@H]1O
- ADP [ADP(3−)]: CHEBI:456216; formula C10H12N5O10P2, charge -3; SMILES Nc1ncnc2c1ncn2[C@@H]1O[C@H](COP(=O)([O-])OP(=O)([O-])[O-])[C@@H](O)[C@H]1O
- phosphate [hydrogenphosphate]: CHEBI:43474; formula HO4P, charge -2; SMILES O=P([O-])([O-])O
- H(+) [hydron]: CHEBI:15378; formula H, charge 1; SMILES [H+]
Reaction SMILES (left to right): OC1OC[C@@H](O)[C@H](O)[C@H]1O.NC1=NC=NC2=C1N=CN2[C@@H]1O[C@H](COP(=O)([O-])OP(=O)([O-])OP(=O)([O-])[O-])[C@@H](O)[C@H]1O.[H]O[H]>>OC1OC[C@@H](O)[C@H](O)[C@H]1O.NC1=NC=NC2=C1N=CN2[C@@H]1O[C@H](COP(=O)([O-])OP(=O)([O-])[O-])[C@@H](O)[C@H]1O.O=P([O-])([O-])O.[H+]
Status: approved, transport across a membrane, chemically balanced.
Gene Ontology function: GO:0015614 ABC-type D-xylose transporter activity
Cross-references: EcoCyc ABC-33-RXN; MetaCyc ABC-33-RXN

Enzymes curated in Swiss-Prot (36 proteins, 35 organisms):
- Haloferax volcanii (strain ATCC 29605 / DSM 3757 / JCM 8879 / NBRC 14742 / NCIMB 2012 / VKM B-1768 / DS2) (Halobacterium volcanii): xacJ, Xylose/arabinose import ATP-binding protein XacJ (D4GP38; physiological direction left-to-right; experimental; PMID:31089701); xacK, Xylose/arabinose import ATP-binding protein XacK (D4GP39; physiological direction left-to-right; experimental; PMID:31089701)
- Sulfolobus acidocaldarius (strain ATCC 33909 / DSM 639 / JCM 8929 / NBRC 15157 / NCIMB 11770): xylG, Xylose/arabinose import ATP-binding protein XylG (P0DTT6; physiological direction left-to-right; experimental; PMID:29150511)
- Brucella abortus (strain 2308): xylG, Xylose import ATP-binding protein XylG (Q2YJE7; by sequence model)
- Brucella abortus biovar 1 (strain 9-941): xylG, Xylose import ATP-binding protein XylG (Q576H3; by sequence model)
- Brucella melitensis biotype 1 (strain ATCC 23456 / CCUG 17765 / NCTC 10094 / 16M): xylG, Xylose import ATP-binding protein XylG (Q8YDN0; by sequence model)
- Brucella suis biovar 1 (strain 1330): xylG, Xylose import ATP-binding protein XylG (Q8FUR8; by sequence model)
- Burkholderia ambifaria (strain ATCC BAA-244 / DSM 16087 / CCUG 44356 / LMG 19182 / AMMD) (Burkholderia cepacia (strain AMMD)): xylG, Xylose import ATP-binding protein XylG (Q0B1U4; by sequence model)
- Burkholderia cenocepacia (strain HI2424): xylG, Xylose import ATP-binding protein XylG (A0KE53; by sequence model)
- Burkholderia orbicola (strain AU 1054): xylG, Xylose import ATP-binding protein XylG (Q1BG93; by sequence model)
- Burkholderia thailandensis (strain ATCC 700388 / DSM 13276 / CCUG 48851 / CIP 106301 / E264): xylG, Xylose import ATP-binding protein XylG (Q2SW38; by sequence model)
- Escherichia coli (strain K12): xylG, Xylose import ATP-binding protein XylG (P37388; by sequence model)
- Escherichia coli (strain UTI89 / UPEC): xylG, Xylose import ATP-binding protein XylG (Q1R528; by sequence model)
- Escherichia coli O157:H7: xylG, Xylose import ATP-binding protein XylG (Q8XDM1; by sequence model)
- Escherichia coli O6:H1 (strain CFT073 / ATCC 700928 / UPEC): xylG, Xylose import ATP-binding protein XylG (Q8FCE2; by sequence model)
- Escherichia coli O6:K15:H31 (strain 536 / UPEC): xylG, Xylose import ATP-binding protein XylG (Q0TBN5; by sequence model)
- Geobacillus kaustophilus (strain HTA426): xylG, Xylose import ATP-binding protein XylG (Q5KYS1; by sequence model)
- Haemophilus influenzae (strain ATCC 51907 / DSM 11121 / KW20 / Rd): xylG, Xylose import ATP-binding protein XylG (P45046; by sequence model)
- Histophilus somni (strain 129Pt) (Haemophilus somnus): xylG, Xylose import ATP-binding protein XylG (Q0I348; by sequence model)
- Moorella thermoacetica (strain ATCC 39073 / JCM 9320): xylG, Xylose import ATP-binding protein XylG (Q2RGX2; by sequence model)
- Paraburkholderia xenovorans (strain LB400): xylG, Xylose import ATP-binding protein XylG (Q13RB6; by sequence model)
- Pectobacterium atrosepticum (strain SCRI 1043 / ATCC BAA-672) (Erwinia carotovora subsp. atroseptica): xylG, Xylose import ATP-binding protein XylG (Q6DB03; by sequence model)
- Photobacterium profundum (strain SS9): xylG, Xylose import ATP-binding protein XylG (Q6LUY1; by sequence model)
- Pseudomonas fluorescens (strain Pf0-1): xylG, Xylose import ATP-binding protein XylG (Q3KDW2; by sequence model)
- Pseudomonas savastanoi pv. phaseolicola (strain 1448A / Race 6) (Pseudomonas syringae pv. phaseolicola (strain 1448A / Race 6)): xylG, Xylose import ATP-binding protein XylG (Q48J74; by sequence model)
- Pseudomonas syringae pv. syringae (strain B728a): xylG, Xylose import ATP-binding protein XylG (Q4ZSF3; by sequence model)
- Pseudomonas syringae pv. tomato (strain ATCC BAA-871 / DC3000): xylG, Xylose import ATP-binding protein XylG (Q880Z2; by sequence model)
- Ralstonia nicotianae (strain ATCC BAA-1114 / GMI1000) (Ralstonia solanacearum): xylG, Xylose import ATP-binding protein XylG (Q8XPK6; by sequence model)
- Shigella boydii serotype 4 (strain Sb227): xylG, Xylose import ATP-binding protein XylG (Q31V51; by sequence model)
- Shigella flexneri: xylG, Xylose import ATP-binding protein XylG (Q83J33; by sequence model)
- Shigella flexneri serotype 5b (strain 8401): xylG, Xylose import ATP-binding protein XylG (Q0SY86; by sequence model)
- Thermoanaerobacter pseudethanolicus (strain ATCC 33223 / 39E) (Clostridium thermohydrosulfuricum): xylG, Xylose import ATP-binding protein XylG (Q6VMN4; by sequence model)
- Yersinia pestis: xylG, Xylose import ATP-binding protein XylG (Q7CFR2; by sequence model)
- Yersinia pestis bv. Antiqua (strain Antiqua): xylG, Xylose import ATP-binding protein XylG (Q1C0D5; by sequence model)
- Yersinia pestis bv. Antiqua (strain Nepal516): xylG, Xylose import ATP-binding protein XylG (Q1CDC0; by sequence model)
- Yersinia pseudotuberculosis serotype I (strain IP32953): xylG, Xylose import ATP-binding protein XylG (Q663Y5; by sequence model)

Literature: PMID:9371449
